CYR1 (SGD:S000003542)
GO-CAM causal activity model. Organism: Saccharomyces cerevisiae S288C.

Annotated activities:
- CYR1 has adenylate cyclase activity [PMID 2934138]
- CYR1 acts in adenylate cyclase-modulating G protein-coupled receptor signaling pathway [PMID 2934138]
- CYR1 acts in Ras protein signal transduction [PMID 2934138]
Other statements:
- CYR1 (located in cytosol) [PMID 26928762]
- CYR1 (located in endoplasmic reticulum membrane) [PMID 22575457]
- CYR1 (located in mitochondrion) [PMID 16823961]
- CYR1 (located in plasma membrane) [PMID 2196438]